Pathway: D-alanine degradation
Organism: Cronobacter sakazakii (strain ATCC BAA-894) (Enterobacter sakazakii)

Class: Amino-acid degradation

Sub-pathway: NH(3) and pyruvate from D-alanine
Step 1 of 1: D-amino acid dehydrogenase, gene dadA (ESA_01469), UniProt A7MKD3, EC 1.4.99.-
  a D-alpha-amino acid + A + H2O = a 2-oxocarboxylate + AH2 + NH4(+) [RHEA:18125]
  Cofactors: FAD
  Function: Oxidative deamination of D-amino acids.
